MNXR207251: reaction in the MetaNetX namespace

Reaction: hydrogencarbonate [side 1] + S-Glutathionyl-Ethacrynic-Acid [side 1] + L-thyroxine [side 2] = hydrogencarbonate [side 2] + S-Glutathionyl-Ethacrynic-Acid [side 2] + L-thyroxine [side 1]
Mass and charge balanced. Transport between compartments.
Compounds:
- hydrogencarbonate (MNXM1094693; chebi:17544), CHO3, charge -1, SMILES [H]OC(=O)[O-]
- S-Glutathionyl-Ethacrynic-Acid (MNXM1372797; vmhM:HC02201), C23H25Cl2N3O9S, charge -1, SMILES C=C(CC)C(=O)C1=C(Cl)C(Cl)=C(OCC(=O)SC[C@H](N=C([O-])CCC(N)C([O])=O)C(O)=NCC(=O)O)C=C1
- L-thyroxine (MNXM726865; chebi:58448), C15H11I4NO4, charge 0, SMILES [NH3+][C@@H](CC1=CC(I)=C(OC2=CC(I)=C(O)C(I)=C2)C(I)=C1)C(=O)[O-]

The same reaction in each source database:
- VMH r2208: Bicarbonate [cytosol] + L-thyroxine [extracellular] + S-Glutathionyl-Ethacrynic-Acid [cytosol] => Bicarbonate [extracellular] + L-thyroxine [cytosol] + S-Glutathionyl-Ethacrynic-Acid [extracellular]
